Adrb3: innate immunity interactions
Curated in InnateDB. Organism: Mus musculus.

- Adrb3 physically associates with SRC (physical association). anti tag coimmunoprecipitation, fibroblast, kidney, PMID 11013230
- Adrb3 physically associates with Src (physical association). coimmunoprecipitation, fibroblast, embryonic fibroblast cell line, PMID 11013230